conserved hypothetical protein (PA1377); also called yhhY

Organism: Pseudomonas aeruginosa PAO1
Location: Unknown
Specific function: N-acetyltransferase activity